# yhfM

Organism: Bacillus subtilis 168
Source: DBTBS 4.1

Genes
Genes Synonyms Direction Genome position Function COG ID
yhfM
- 1102560..1102955

 

Operon evidence: upstream and downstream genes are on the opposite strand
Reference:

Promoters

Binding factor Regulation Location Absolute position Binding seq.(cis-element) Experimental evidence
SigF Promoter -39:+19 1102953..1103010 TTAAGCATGGAAACCCCGATCGCTGGGAAAACTAACAATGTTTGGAGTGATGCAAATG Wang S, et al. (2006): AR, Race-PCR

Terminator

Terminator sequence Absolute position Position from stop codon Free energy [kcal/mol] Downstream of
AAATGAAAAAGCGAAGCTAACCGCTTCGCTTTTTCATTTTATTG
          >>>>>>>     <<<<<<<
1102531..1102549
11..29
-13.4
yhfM
